Reaction: Tabersonine <=> Horhammericine
KEGG reaction R05868

Equation:
Tabersonine <=> Horhammericine

Compounds:
- Tabersonine (C09244, C21H24N2O2)
- Horhammericine (C11677, C21H24N2O4)

Substrate-product pairs:
- Tabersonine / Horhammericine (RC02026)

Pathways:
- Indole alkaloid biosynthesis (map00901)

Comment:
- unclear reaction
